# flavone synthase I
EC 1.14.20.5
Class: Oxidoreductases > Acting on paired donors, with incorporation or reduction of molecular oxygen > With 2-oxoglutarate as one donor, and the other dehydrogenated
Systematic name: flavanone,2-oxoglutarate:oxygen oxidoreductase (dehydrating)
Also called: FNSI (gene name)

Reaction:
  a flavanone + 2-oxoglutarate + O2 = a flavone + succinate + CO2 + H2O

Reactions in KEGG:
  Naringenin + 2-Oxoglutarate + Oxygen <=> Apigenin + Succinate + CO2 + H2O (R02445)
  Eriodictyol + 2-Oxoglutarate + Oxygen <=> Luteolin + Succinate + CO2 + H2O (R03590)
  Pentahydroxyflavanone + 2-Oxoglutarate + Oxygen <=> Tricetin + Succinate + CO2 + H2O (R06551)
  Flavanone + 2-Oxoglutarate + Oxygen <=> Flavone + Succinate + CO2 + H2O (R07367)
  Liquiritigenin + 2-Oxoglutarate + Oxygen <=> 7,4'-Dihydroxyflavone + Succinate + CO2 + H2O (R07712)
  Pinocembrin + 2-Oxoglutarate + Oxygen <=> Chrysin + Succinate + CO2 + H2O (R08081)

Substrates:
  flavanone; 2-oxoglutarate; O2

Products:
  flavone; succinate; CO2; H2O

Pathways:
  Flavonoid biosynthesis (map00941)
  Isoflavonoid biosynthesis (map00943)
  Metabolic pathways (map01100)
  Biosynthesis of secondary metabolites (map01110)

Comment:
  The enzyme, which has been found in rice and in members of the Apiaceae (a plant family), is a member of the 2-oxoglutarate-dependent dioxygenases, and requires ascorbate and Fe2+ for full activity.

Orthologs:
  flavone synthase I (FNSI, K13077)

History:
  EC 1.14.20.5 created 2004 as EC 1.14.11.22, transferred 2018 to EC 1.14.20.5

References:
  Martens S et al. Cloning of parsley flavone synthase I. Phytochemistry 58:43-6 (2001) PMID:11524111
  Lukacin R et al. Purification and antigenicity of flavone synthase I from irradiated parsley cells. Arch Biochem Biophys 393:177-83 (2001) PMID:11516175
  Martens S et al. Divergent evolution of flavonoid 2-oxoglutarate-dependent dioxygenases in parsley. FEBS Lett 544:93-8 (2003) PMID:12782296
